gentisate degradation I

3 reactions in ModelSEED biochemistry, ordered through shared intermediates.

1. Gentisate:oxygen 1,2-oxidoreductase (decyclizing) (rxn01919): O2 + Gentisate => H+ + Maleylpyruvate. EC 1.13.11.4
2. 3-Maleylpyruvate cis-trans-isomerase (rxn02728): Maleylpyruvate <=> 3-Fumarylpyruvate. EC 5.2.1.2, 5.2.1.4; dG'0 -0.0 +/- 0.0 kcal/mol (eQuilibrator)
3. 3-fumarylpyruvate fumarylhydrolase (rxn00801): H2O + 3-Fumarylpyruvate => Pyruvate + H+ + Fumarate. EC 3.7.1.-, 3.7.1.20, 3.7.1.5

Classes: Gentisate Degradation; Phenolic Compound Degradation; Aromatic Compound Degradation; Degradation/Utilization/Assimilation

Contained in: 3-phenylpropanoate degradation